Text mining of the figure suggests these Homo sapiens genes: MAPK8, MAPK1, MAPK3, AKT2, MAPK11, TSC1, AKT3, MAPK14, MAPK10, MAPK13, RPS6KA1, AKT1, PCSK1, MAPK9, TSC2, MAPK12

Caption: Working model. TSC1 and TSC2 regulate cilia formation in a TORC1/rapamycin-independent manner. Multiple signaling cascades, including MAPK, Akt and Rsk1, converge on TSC2, leading to its phosphorylation and inactivation and contributing to mTOR activation. Loss of PC1 does not appear sufficient to activate TOR or impact ciliary formation via TSC2. However, PC1 may cooperate with the multiple signaling cascades to initiate or enhance cystogenesis.
Paper: The tuberous sclerosis proteins regulate formation of the primary cilium via a rapamycin-insensitive and polycystin 1-independent pathway. Tiffiney R. Hartman, et al. Hum Mol Genet. 2009 Jan 1;18(1):151-163. PMC2644647, F8
Pathway figure: Working model
